Pathway figure: The tryptophan biosynthetic pathway
Paper: Exploiting ovine immunology to improve the relevance of biomedical models. Gary Entrican, et al. Mol Immunol. 2015 Jul;66(1):68-77. PMC4368439, F1

Caption: The tryptophan biosynthetic pathway. Tryptophan is synthesised from chorismate and kynurenine via anthranilate. The chorismate to anthranilate step is mediated by trpE/G (genes are present in Escherichia coli but not present in Chlamydia spp.) whereas the kynurenine to anthranilate step is mediated by host kynurinase. Chlamydia pecorum and Chlamydia caviae encode an almost complete tryptophan biosynthesis operon that includes the tryptophan repressor (trpRDCFBA) and is switched on when intracellular tryptophan levels decrease. Chlamydia abortus and Chlamydia muridarum lack all of these genes, Chlamydia trachomatis encodes only trpRBA. Tryptophan is degraded by the host enzyme indoleamine 2,3-dioxygenase (IDO) which can be induced by interferon-γ or constitutively expressed, most notably by foetal trophoblasts in the placenta. Adapted from .
